SLC7A7: pathway-derived functional interactions
Reactome functional interaction network. Organism: Homo sapiens.

SLC7A7 is functionally linked, without direction, to [same complex, shared input] BSG.
SLC7A7 is functionally linked, without direction, to [same complex] SLC3A2.